A drug

Properties
- Formula: C10H15NO2
- Exact mass: 181.1103
- Mol weight: 181.23

Efficacy
- Sedative-hypnotic

Interactions
- DDI search

This drug is Hexapropymate (INN).
KEGG drug D07331
Also called: Merinax (TN)

Classification
- Anatomical Therapeutic Chemical (ATC) classification > N NERVOUS SYSTEM > N05 PSYCHOLEPTICS > N05C HYPNOTICS AND SEDATIVES > N05CM Other hypnotics and sedatives > N05CM10 Hexapropymate

Comment
- ATC code: N05CM10

Cross-references
- CAS: 358-52-1
- PubChem: 51091668
- LigandBox: D07331
- J-GLOBAL: J5.696K
